LPS ? in Piscirickettsia salmonis
Subsystem of Fuentealb2016 - Genome-scale metabolic reconstruction (iPF215) of Piscirickettsia salmonis LF-89 (BioModels MODEL1610250000), a genome-scale metabolic model of Piscirickettsia salmonis. It holds 1 reaction.

- heptosyl-phospho-heptosyl-heptosyl-kdo2-lipidA + ATP -> ADP (cpd00008_c0_c) + phospho-heptosyl-phospho-heptosyl-heptosyl-kdo2-lipidA in the cytoplasm. LPS heptose kinase II (LPS core synthesis), no gene assigned.